High-throughput cluster 193
Organism: Saccharomyces cerevisiae S288C
Source: YHTP2008, clusters from affinity purification and mass spectrometry

Subunits:
- HAP2
- HAP3
- HAP5

Related known complex: CCAAT-binding factor complex